# Glyoxylate
KEGG compound C00048
Also called: Glyoxalate; Glyoxylic acid

Properties:
Formula: C2H2O3
Exact mass: 74.0004
Mol weight: 74.04

Reactions:
2 Glyoxylate <=> 2-Hydroxy-3-oxopropanoate + CO2 (R00013, EC 4.1.1.47)
Glycine + H2O + 2 Ferricytochrome c <=> Glyoxylate + Ammonia + 2 Ferrocytochrome c + 2 H+ (R00364, EC 1.4.2.1)
Glycine + H2O + NAD+ <=> Glyoxylate + Ammonia + NADH + H+ (R00365, EC 1.4.1.1, 1.4.1.10)
Glycine + H2O + Oxygen <=> Glyoxylate + Ammonia + Hydrogen peroxide (R00366, EC 1.4.3.19, 1.4.3.3)
L-Alanine + Glyoxylate <=> Pyruvate + Glycine (R00369, EC 2.6.1.44, 2.6.1.-)
Glycine + 2-Oxoglutarate <=> Glyoxylate + L-Glutamate (R00372, EC 2.6.1.4, 2.6.1.44)
Glycine + Oxaloacetate <=> Glyoxylate + L-Aspartate (R00373, EC 2.6.1.35)
Glycolate + NADP+ <=> Glyoxylate + NADPH + H+ (R00465, EC 1.1.1.79)
Glyoxylate + Oxygen + H2O <=> Oxalate + Hydrogen peroxide (R00466, EC 1.2.3.5)
Glyoxylate + CoA + NADP+ <=> Oxalyl-CoA + NADPH + H+ (R00468, EC 1.2.1.17)
(S)-Ureidoglycolate + H2O <=> Glyoxylate + 2 Ammonia + CO2 (R00469, EC 3.5.1.116)
4-Hydroxy-2-oxoglutarate <=> Pyruvate + Glyoxylate (R00470, EC 4.1.3.16, 4.1.3.42)
(4R)-4-Hydroxy-2-oxoglutarate <=> Pyruvate + Glyoxylate (R00471, EC 4.1.3.16)
(S)-Malate + CoA <=> Acetyl-CoA + H2O + Glyoxylate (R00472, EC 2.3.3.9)
L-Malyl-CoA <=> Acetyl-CoA + Glyoxylate (R00473, EC 4.1.3.24)
2-Hydroxy-3-oxoadipate + CO2 <=> 2-Oxoglutarate + Glyoxylate (R00474, EC 2.2.1.5)
Glycolate + Oxygen <=> Glyoxylate + Hydrogen peroxide (R00475, EC 1.1.3.15)
Glycolate + Acceptor <=> Glyoxylate + Reduced acceptor (R00476, EC 1.1.99.14)
3-Oxalomalate <=> Oxaloacetate + Glyoxylate (R00477, EC 4.1.3.13)
erythro-3-Hydroxy-Ls-aspartate <=> Glycine + Glyoxylate (R00478, EC 4.1.3.14)
Isocitrate <=> Succinate + Glyoxylate (R00479, EC 4.1.3.1)
L-Serine + Glyoxylate <=> Hydroxypyruvate + Glycine (R00588, EC 2.6.1.45)
L-Methionine + Glyoxylate <=> 4-Methylthio-2-oxobutanoic acid + Glycine (R00652, EC 2.6.1.73)
Glycolate + NAD+ <=> Glyoxylate + NADH + H+ (R00717, EC 1.1.1.26, 1.1.1.29)
(S)-Ureidoglycolate <=> Glyoxylate + Urea (R00776, EC 4.3.2.3)
2-Hydroxyglutarate + CoA <=> Propanoyl-CoA + H2O + Glyoxylate (R00932, EC 2.3.3.11)
Propanoyl-CoA + Glyoxylate <=> L-erythro-3-Methylmalyl-CoA (R00934, EC 4.1.3.24)
3-Ethylmalate + CoA <=> Butanoyl-CoA + H2O + Glyoxylate (R01180, EC 2.3.3.7)
L-Kynurenine + Glyoxylate <=> 4-(2-Aminophenyl)-2,4-dioxobutanoate + Glycine (R01957, EC 2.6.1.63)
3-Propylmalate + CoA <=> Pentanoyl-CoA + H2O + Glyoxylate (R03040, EC 2.3.3.12)
Aromatic amino acid + Glyoxylate <=> Aromatic oxo acid + Glycine (R03121, EC 2.6.1.60)
[Peptide]-(2S)-2-hydroxyglycine <=> [Peptide]-amide + Glyoxylate (R03874, EC 4.3.2.5)
2,4,5-Trichlorophenoxyacetic acid + Oxygen + NADH + H+ <=> 2,4,5-Trichlorophenol + Glyoxylate + NAD+ + H2O (R05418, EC 1.14.13.-)
2,4-Dichlorophenoxyacetate + 2-Oxoglutarate + Oxygen <=> 2,4-Dichlorophenol + Glyoxylate + Succinate + CO2 (R05419, EC 1.14.11.-)
4-Chlorophenoxyacetate + 2-Oxoglutarate + Oxygen <=> 4-Chlorophenol + Glyoxylate + Succinate + CO2 (R05493, EC 1.14.11.-)
Sarcosine + H2O + Oxygen <=> Glyoxylate + Methylamine + Hydrogen peroxide (R05862, EC 1.4.3.19)
N-Ethylglycine + H2O + Oxygen <=> Glyoxylate + Ethylamine + Hydrogen peroxide (R05863, EC 1.4.3.19)
3,6,8-Trimethylallantoin + 2 H2O <=> N,N'-Dimethylurea + N-Methylurea + Glyoxylate (R07982)
tRNA containing 5-carboxymethylaminomethyl-2-thiouridine + Oxygen + H2O <=> tRNA containing 5-(aminomethyl)-2-thiouridine + Glyoxylate + Hydrogen peroxide (R08702, EC 1.5.3.-)
TCE epoxide <=> Glyoxylate (R09144)
Trichloroethene + Oxygen + H2O + NADH + H+ <=> Glyoxylate + 3 Hydrochloric acid + NAD+ (R09151, EC 1.14.12.11)
threo-3-Hydroxy-D-aspartate <=> Glycine + Glyoxylate (R09717, EC 4.1.3.41)
D-erythro-3-Hydroxyaspartate <=> Glycine + Glyoxylate (R09718, EC 4.1.3.41)
Nitrilotriacetic acid + Reduced FMN + Oxygen <=> Iminodiacetate + Glyoxylate + FMN + H2O (R09798, EC 1.14.14.10)
4-Aminobutanoate + Glyoxylate <=> Succinate semialdehyde + Glycine (R10179, EC 2.6.1.96)
Iminoglycine + H2O <=> Glyoxylate + Ammonia (R10245, EC 1.4.3.19)
(4S)-4-Hydroxy-2-oxoglutarate <=> Pyruvate + Glyoxylate (R10283, EC 4.1.3.16, 4.1.3.42)
(S)-Ureidoglycine + Glyoxylate <=> Glycine + Oxalureate (R10908, EC 2.6.1.112)
Glyoxal + H2O + Oxygen <=> Glyoxylate + Hydrogen peroxide (R11351, EC 1.2.3.15)
EDTA + Reduced FMN + Oxygen <=> Ethylenediaminetriacetic acid + Glyoxylate + FMN + H2O (R11454, EC 1.14.14.33)
Ethylenediaminetriacetic acid + Reduced FMN + Oxygen <=> Ethylenediamine-N,N'-diacetic acid + Glyoxylate + FMN + H2O (R11455, EC 1.14.14.33)
EDTA + 2 Reduced FMN + 2 Oxygen <=> Ethylenediamine-N,N'-diacetic acid + 2 Glyoxylate + 2 FMN + 2 H2O (R11456, EC 1.14.14.33)
2 Glyphosate + Oxygen <=> 2 1-Aminomethylphosphonic acid + 2 Glyoxylate (R11486, EC 1.5.3.23)
L-Kynurenine + Glyoxylate <=> 4-Hydroxy-2-quinolinecarboxylic acid + Glycine + H2O (R12692, EC 2.6.1.63)
3-Hydroxy-L-kynurenine + Glyoxylate <=> Xanthurenic acid + Glycine + H2O (R12693, EC 2.6.1.63)
3-Hydroxy-L-kynurenine + Glyoxylate <=> 4-(2-Amino-3-hydroxyphenyl)-2,4-dioxobutanoate + Glycine (R12694, EC 2.6.1.63)

Pathways:
Purine metabolism (map00230)
Caffeine metabolism (map00232)
Glycine, serine and threonine metabolism (map00260)
Arginine and proline metabolism (map00330)
Chloroalkane and chloroalkene degradation (map00625)
Glyoxylate and dicarboxylate metabolism (map00630)
C5-Branched dibasic acid metabolism (map00660)
Methane metabolism (map00680)
Carbon fixation pathways in prokaryotes (map00720)
Metabolic pathways (map01100)
Biosynthesis of secondary metabolites (map01110)
Microbial metabolism in diverse environments (map01120)
Carbon metabolism (map01200)

Modules:
Glyoxylate cycle (M00012)
Formaldehyde assimilation, serine pathway (M00346)
Ethylmalonyl pathway (M00373)
3-Hydroxypropionate bi-cycle (M00376)
Photorespiration (M00532)
Methylaspartate cycle (M00740)

Classification:
Compounds with biological roles > Organic acids > Carboxylic acids > 2-Oxocarboxylic acids

Cross-references:
CAS: 298-12-4
PubChem: 3350
ChEBI: 16891
KNApSAcK: C00001186
PDB-CCD: GLV[PDBj]
J-GLOBAL: J38.150K
